MIR593 (Homo sapiens): relations recorded in Comparative Toxicogenomics Database

MIR593 is affected by Silver [PMID 26551752]; leflunomide [PMID 28988120]; sodium arsenite [PMID 28972549].